Organism: Homo sapiens
Category: Drug Action

Compounds and other labels in the diagram
Estrone

Pathway: Estrone Drug Metabolism Action Pathway (SMP0143100, PW144768)